Organism: Escherichia coli K-12 MG1655
EC: 3.1.2.2, 3.1.1.2, 3.1.1.5, 3.1.2.14, 3.4.21.-
Location: Periplasm
General function: Involved in hydrolase activity
Specific function: Hydrolyzes only long chain acyl thioesters (C12-C18). Specificity similar to chymotrypsin

## Reactions
1-Acyl-sn-glycero-3-phosphocholine + Water <=> Glycerophosphocholine + Carboxylate
Water + a palmitoleoyl-[acp] => a holo-[acyl-carrier protein] + Hydrogen ion + Hexadecenoate (n-C16:1)
a cis-vaccenoyl-[acp] + Water => Hydrogen ion + a holo-[acyl-carrier protein] + Vaccenic acid

## Metabolites
1-Acyl-sn-glycero-3-phosphoethanolamine (N-C12:0); 1-Acyl-sn-glycero-3-phosphoethanolamine (N-C14:0); 1-Acyl-sn-glycero-3-phosphoethanolamine (N-C14:1); 1-Acyl-sn-glycero-3-phosphoethanolamine (N-C16:0); 1-Acyl-sn-glycero-3-phosphoethanolamine (N-C16:1); 1-Acyl-sn-glycero-3-phosphoethanolamine (N-C18:0); 1-Acyl-sn-glycero-3-phosphoethanolamine (N-C18:1); 1-Acyl-sn-glycero-3-phosphoglycerol (N-C12:0); 1-Acyl-sn-glycero-3-phosphoglycerol (N-C14:0); 1-Acyl-sn-glycero-3-phosphoglycerol (N-C14:1); 1-Acyl-sn-glycero-3-phosphoglycerol (N-C16:0); 1-Acyl-sn-glycero-3-phosphoglycerol (N-C16:1); 1-Acyl-sn-glycero-3-phosphoglycerol (N-C18:0); 1-Acyl-sn-glycero-3-phosphoglycerol (N-C18:1); 1-Dodecanoyl-sn-glycerol 3-phosphate; 1-Hexadec-9-enoyl-sn-glycerol 3-phosphate; 1-hexadecanoyl-sn-glycerol 3-phosphate; 1-Octadec-11-enoyl-sn-glycerol 3-phosphate; 1-Octadecanoyl-sn-glycerol 3-phosphate; 1-Tetradec-7-enoyl-sn-glycerol 3-phosphate; 1-Tetradecanoyl-sn-glycerol 3-phosphate; Dodecanoate (N-C12:0); Glycerol 3-phosphate; Glycerophosphocholine; Glycerophosphoglycerol; Glycerylphosphorylethanolamine; Hydrogen ion; Octadecanoate (N-C18:0); Octadecenoate (N-C18:1); Palmitic acid; tetradecanoate (n-C14:0); Tetradecenoate (N-C14:1); Vaccenic acid; Water

## Gene Ontology
Function: catalytic activity; hydrolase activity; hydrolase activity, acting on ester bonds; lipase activity
Process: lipid metabolic process; metabolic process; primary metabolic process

## References
PMID 9278503, PMID 8098033, PMID 16738553, PMID 8432696, PMID 1864840, PMID 16515533, PMID 12842470, PMID 15697222

Protein: Acyl-CoA thioesterase I (tesA, b0494, UniProt P0ADA1); also called Lecithinase B, Lysophospholipase L1, Protease I